Type: protein
Organism: Homo sapiens

Targets:
- [this protein] up-regulates the quantity of 2-phosphonato-D-glycerate(3-) (small molecule) by chemical modification. PMID 24786789
- [this protein] down-regulates the quantity of 3-phosphonato-D-glycerate(3-) (small molecule) by chemical modification. PMID 24786789

Regulator: PGAM2
Identifier: P15259
Protein name: Phosphoglycerate mutase 2